Organism: Bacteroides ovatus ATCC 8483
Source: RegPrecise 3
Regulator type: Transcription factor
Regulation mode: repressor
Size: 2 genes in 1 operons
Method: comparative genomics reconstruction; positions are relative to the first gene's start codon

Regulated operons:
Operon feoB-BF1354
  Site: ATTTAAAAACATTCTAAAT at -71 (score 6.6)
  feoB (BACOVA_04334): Ferrous iron transport protein B
  BF1354 (BACOVA_04333): hypothetical protein

Regulon: Fur regulon
Biological process: Iron homeostasis
Effector: Iron ion, (Fe2+)
Regulator family: FUR
Regulator locus tag: BACOVA_04590
Regulog: Fur - Bacteroidaceae
